Left side:
- 2-oxobutanoate: CHEBI:16763; formula C4H5O3, charge -1; SMILES CCC(=O)C(=O)[O-]
- NAD(+) [NAD(1−)]: CHEBI:57540; formula C21H26N7O14P2, charge -1; SMILES NC(=O)c1ccc[n+]([C@@H]2O[C@H](COP(=O)([O-])OP(=O)([O-])OC[C@H]3O[C@@H](n4cnc5c(N)ncnc54)[C@H](O)[C@@H]3O)[C@@H](O)[C@H]2O)c1
- CoA [coenzyme A(4−)]: CHEBI:57287; formula C21H32N7O16P3S, charge -4; SMILES CC(C)(COP(=O)([O-])OP(=O)([O-])OC[C@H]1O[C@@H](n2cnc3c(N)ncnc32)[C@H](O)[C@@H]1OP(=O)([O-])[O-])[C@@H](O)C(=O)NCCC(=O)NCCS
Right side:
- propanoyl-CoA [propionyl-CoA(4−)]: CHEBI:57392; formula C24H36N7O17P3S, charge -4; SMILES CCC(=O)SCCNC(=O)CCNC(=O)[C@H](O)C(C)(C)COP(=O)([O-])OP(=O)([O-])OC[C@H]1O[C@@H](n2cnc3c(N)ncnc32)[C@H](O)[C@@H]1OP(=O)([O-])[O-]
- CO2 [carbon dioxide]: CHEBI:16526; formula CO2, charge 0; SMILES O=C=O
- NADH [NADH(2−)]: CHEBI:57945; formula C21H27N7O14P2, charge -2; SMILES NC(=O)C1=CN([C@@H]2O[C@H](COP(=O)([O-])OP(=O)([O-])OC[C@H]3O[C@@H](n4cnc5c(N)ncnc54)[C@H](O)[C@@H]3O)[C@@H](O)[C@H]2O)C=CC1
Reaction SMILES (left to right): CCC(=O)C(=O)[O-].NC(=O)C1=CC=C[N+]([C@@H]2O[C@H](COP(=O)([O-])OP(=O)([O-])OC[C@H]3O[C@@H](N4C=NC5=C4N=CN=C5N)[C@H](O)[C@@H]3O)[C@@H](O)[C@H]2O)=C1.CC(C)(COP(=O)([O-])OP(=O)([O-])OC[C@H]1O[C@@H](N2C=NC3=C2N=CN=C3N)[C@H](O)[C@@H]1OP(=O)([O-])[O-])[C@@H](O)C(=O)NCCC(=O)NCCS>>CCC(=O)SCCNC(=O)CCNC(=O)[C@H](O)C(C)(C)COP(=O)([O-])OP(=O)([O-])OC[C@H]1O[C@@H](N2C=NC3=C2N=CN=C3N)[C@H](O)[C@@H]1OP(=O)([O-])[O-].O=C=O.NC(=O)C1=CN([C@@H]2O[C@H](COP(=O)([O-])OP(=O)([O-])OC[C@H]3O[C@@H](N4C=NC5=C4N=CN=C5N)[C@H](O)[C@@H]3O)[C@@H](O)[C@H]2O)C=CC1
Status: approved, chemically balanced.

These participants make up RHEA:33223: 2-oxobutanoate + NAD(+) + CoA = propanoyl-CoA + CO2 + NADH
Cross-references: MetaCyc RXN-7790
